1,2,3,4-Tetrahydro-alpha,7-dihydroxy-beta-(hydroxymethyl)-9-methoxy-3,4-dioxocyclopenta[c][1]benzopyran-6-propanal (cpd20845) in ModelSEED biochemistry

formula C17H16O8, charge 0, mass 348.0; SMILES COc1cc(O)c(C(CO)C(=O)CO)c2oc(=O)c3c(c12)CCC3=O; InChIKey XJUVRQUFTZLJFS-UHFFFAOYSA-N

KEGG C19591

Formed in:
- 6-[2,3-Dihydroxy-1-(hydroxymethyl)propyl]-1,2-dihydro-7-hydroxy-9-methoxy-cyclopenta[c][1]benzopyran-3,4-dione => 2 H+ + 1,2,3,4-Tetrahydro-alpha,7-dihydroxy-beta-(hydroxymethyl)-9-methoxy-3,4-dioxocyclopenta[c][1]benzopyran-6-propanal (rxn16251)
Consumed in:
- 1,2,3,4-Tetrahydro-alpha,7-dihydroxy-beta-(hydroxymethyl)-9-methoxy-3,4-dioxocyclopenta[c][1]benzopyran-6-propanal => 2 H+ + Aflatoxin B1 dialdehyde (rxn16249)